Organism: Homo sapiens
Location: Membrane; Multi-pass membrane protein
General function: Involved in inward rectifier potassium channel activity
Specific function: In the kidney, probably plays a major role in potassium homeostasis. Inward rectifier potassium channels are characterized by a greater tendency to allow potassium to flow into the cell rather than out of it. Their voltage dependence is regulated by the concentration of extracellular potassium; as external potassium is raised, the voltage range of the channel opening shifts to more positive voltages. The inward rectification is mainly due to the blockage of outward current by internal magnesium. This channel is activated by internal ATP and can be blocked by external barium
Domains: IRK (PF01007)

## Associated metabolites
Magnesium; Potassium; Bethanidine (PMID 3167688, 2157221); Glimepiride (PMID 17139284, 17016423, 12475777, 12703060); Minoxidil (PMID 17139284, 17016423, 9646008, 16169954, 9579735, 1601843, 18602898); Acetohexamide (PMID 17139284, 17016423); Tolazamide (PMID 17139284, 17016423, 8799949, 10354277); Glyburide (PMID 16263802, 16470247); Tolbutamide (PMID 11226127, 9647478, 10455193); Glycodiazine (PMID 17139284, 17016423, 134717, 20434356, 16263802, 16470247, 17015627)

## Gene Ontology
Component: cell part; membrane
Function: transmembrane transporter activity; substrate-specific transmembrane transporter activity; ion transmembrane transporter activity; ion channel activity; cation channel activity; potassium channel activity; voltage-gated potassium channel activity; inward rectifier potassium channel activity; transporter activity
Process: transport; establishment of localization; potassium ion transport; monovalent inorganic cation transport; cation transport; ion transport

## References
PMID 15489334, PMID 16959974, PMID 7929082, PMID 8190102, PMID 9099852, PMID 7635463, PMID 8841184, PMID 9002665, PMID 9727001

Protein: ATP-sensitive inward rectifier potassium channel 1 (gene KCNJ1, UniProt P48048, HMDBP02585, locus 11q24); also called ATP-regulated potassium channel ROM-K, Inward rectifier K(+) channel Kir1.1, Potassium channel, inwardly rectifying subfamily J member 1